Organism: Homo sapiens
Source: DisGeNet, disease

Members (2):
1. FMR1, PLXNA2

Category: Mixed anxiety and depressive disorder